Relations of Homo sapiens PLA2G2C in KEGG, through Pathway Commons
The pairs below are inferred automatically from reactions and complexes. Any citations are for those, not for the pair itself.

PLA2G2C catalyses a step that follows the step catalysed by ACAA1; ACOT12; ACOT4; AWAT2; CPT1A; CPT1B; CPT1C; CPT2; DLAT; ELOVL6; GCAT; GNPNAT1; LRAT; PIGG; SOAT1.
PLA2G2C catalyses a step that precedes the step catalysed by AACS; AASDHPPT; ACAA1; ACER3; ALDH3A1; ALDH3A2; AWAT2; CPT1A; CPT1B; CPT1C; CPT2; DLAT; ELOVL6; GCAT; LRAT; SOAT1.